Caption: Pathway analysis of DEPs related to amino acid and protein metabolism. The colors used in the ribosomal pathway (top left) include blue, pink and yellow to distinguish between different proteins The red box reprents up-regulated proteins and blue indicates down-regulated proteins in the mapped metabolic network pathways. (For interpretation of the references to color in this figure legend, the reader is referred to the web version of this article.)
Paper: Proteomics reveals energy limitation and amino acid consumption as antibacterial mechanism of linalool against Shigella sonnei and its application in fresh beef preservation. Rongrong He, et al. Food Chem X. 2023 Oct 30;19:100837. PMC10534181, F4
Pathway figure: Proteomics reveals energy limitation and amino acid consumption as antibacterial mechanism of linalool against Shigella sonnei and its application in fresh beef preservation
